MNXR181028: UTP-monosaccharide-1-phosphate uridylyltransferase

Reaction: UTP (MNXM1101474) + L-xylulose 1-phosphate (MNXM738644) = diphosphate (MNXM11) + H(+) (MNXM1) + UDP-D-xylulose (MNXM88434)
Mass and charge balanced.
Compounds:
- UTP (MNXM1101474; chebi:46398), C9H11N2O15P3, charge -4, SMILES O=C1C=CN([C@@H]2O[C@H](COP(=O)([O-])OP(=O)([O-])OP(=O)([O-])[O-])[C@@H](O)[C@H]2O)C(=O)N1
- L-xylulose 1-phosphate (MNXM738644; chebi:28566), C5H11O8P, charge 0, SMILES O=C(COP(=O)(O)O)[C@H](O)[C@@H](O)CO
- diphosphate (MNXM11; chebi:33019), HO7P2, charge -3, SMILES [H]OP(=O)([O-])OP(=O)([O-])[O-]
- H(+) (MNXM1; mnx:PROTON), H, charge 1, SMILES [H+]
- UDP-D-xylulose (MNXM88434; seedM:cpd28292), C14H20N2O16P2, charge -2, SMILES O=C1C=CN([C@@H]2O[C@H](COP(=O)([O-])OP(=O)([O-])OC[C@H](O)[C@@H](O)C(=O)CO)[C@@H](O)[C@H]2O)C(=O)N1
EC numbers: 2.7.7.64 (UTP-monosaccharide-1-phosphate uridylyltransferase)

The same reaction in each source database:
- ModelSEED rxn35668 (UTP-monosaccharide-1-phosphate uridylyltransferase; 2.7.7.64-RXN.c.metaexp.CPD0-1115_UDP-D-XYLULOSE; PsUSP; UDP-sugar pyrophosphorylase): UTP + L-Xylulose 1-phosphate = PPi + UDP-D-xylulose
